Protein: TUBG1 (tubulin gamma 1)
Species: Homo sapiens
Database: PhosphoSitePlus regulatory sites
Protein type: Cytoskeletal; Motility/polarity/chemotaxis
UniProt: P23258

Modified sites with a known effect (5):
- K48 ubiquitylation: ATEGTDRkDVFFYQA | domain Tubulin | process: cell cycle regulation; cytoskeletal reorganization | PMID 15367667; 16166645
- S131 phosphorylation: READGSDsLEGFVLC | domain Tubulin | function: intracellular localization | process: cell cycle regulation | note: regulates centrosome biogenesis and homeostasis | PMID 19648910
- K344 ubiquitylation: LQRIRERkLANFIPW | domain Tubulin_C | function: intracellular localization | process: cell cycle regulation; cytoskeletal reorganization | PMID 16166645
- S385 phosphorylation: MANHTSIsSLFERTC | domain Tubulin_C | function: molecular association, regulation; intracellular localization | process: cell cycle regulation; transcription, altered | protein binding: TUBG1 (disrupted) | note: transient increase in nuclear TUBG1 | PMID 24942739
- Y443 phosphorylation: HAATRPDyISWGTQE | function: molecular association, regulation | process: cytoskeletal reorganization | protein binding: GCP5 (induced) | PMID 35231444
